Type: protein
Organism: Homo sapiens

Targets:
- [this protein] up-regulates Apoptosis (phenotype) (indirect). PMID 9710637
- [this protein] down-regulates Proliferation (phenotype) (indirect). PMID 9710637
- [this protein] is a component of [this protein]/ZBTB32 (complex). PMID 10572087
- [this protein] increases the expression of RSAD2 by transcriptional regulation. PMID 19523849
- [this protein] represses the expression of miR-146a (microRNA) by transcriptional regulation. PMID 22327366

Regulator: ZBTB16
Identifier: Q05516
Protein name: Zinc finger and BTB domain-containing protein 16